Organism: Bordetella avium (strain 197N)

Sub-pathway: 7,8-dihydroneopterin triphosphate from GTP
Step 1 of 1: GTP cyclohydrolase FolE2, gene folE2 (BAV2176), UniProt Q2KZ16, EC 3.5.4.16
  GTP + H2O = 7,8-dihydroneopterin 3'-triphosphate + formate + H(+) [RHEA:17473]
  Function: Converts GTP to 7,8-dihydroneopterin triphosphate.
  Evidence for the pathway: by sequence model

Pathway: 7,8-dihydroneopterin triphosphate biosynthesis (cofactor biosynthesis) in Bordetella avium (strain 197N).
